Heterotrimeric G protein complex (GNAI1, GNB3, GNG4)
Homo sapiens, CORUM

Synonyms: GNAI1-GNB3-GNG4 complex; G protein alpha-beta-gamma trimer; G-protein alphai1-beta3-gamma4 complex
Functions: heterotrimeric G-protein complex; signal transduction; regulation of G protein-coupled receptor signaling pathway
Cell line: Sf9 cells
Purification: coimmunoprecipitation
Reference: PMID 25733868

Subunits (3):
- GNAI1 (G protein subunit alpha i1): Guanine nucleotide-binding protein G(i) subunit alpha-1
- GNB3 (G protein subunit beta 3): Guanine nucleotide-binding protein G(I)/G(S)/G(T) subunit beta-3
- GNG4 (G protein subunit gamma 4): Guanine nucleotide-binding protein G(I)/G(S)/G(O) subunit gamma-4
